Curated chemical-gene interactions, Comparative Toxicogenomics Database
Organism: Ovis aries

Effects on cell and tissue processes:
- the compound affects regulation of blood pressure, in Cardiovascular System (PMID 1727592)

Compound: Cocaine (MeSH D003042)
